CAMLG (calcium modulating ligand)
Signalling relations curated in SPIKE. Organism: Homo sapiens.

- Interacts with: IER3 (IP) [PMID 15451437]; PPIB (IP) [PMID 16713569]